ModelSEED biochemistry: EC 3.1.22

7 reactions.

rxn17820 | deoxyribonuclease II | H2O + Double-Stranded-DNAs <=> 3-phosphooligonucleotides + 5-hydroxyoligonucleotides | EC 3.1.22.1; MetaCyc 3.1.22.1-RXN; also called DNase II; acid DNase; acid deoxyribonuclease; deoxyribonucleate 3'-nucleotidohydrolase; not balanced as written (CPDFORMERROR)
rxn47130 | unnamed reaction | H2O + Double-Stranded-DNAs <=> 5-Dephospho-DNA + 3-phosphooligo-deoxyribonucleotides | EC 3.1.22.1; MetaCyc 3.1.22.1-RXN; not balanced as written (MI:C:-20/H:-29/O:-24/P:-5/R:-6|CI:4)
rxn17821 | Aspergillus deoxyribonuclease K1 | H2O + DNA-Holder <=> 3-Prime-Ribonucleoside-Monophosphates + 3-phosphooligonucleotides | EC 3.1.22.2; MetaCyc 3.1.22.2-RXN; also called Aspergillus DNase K1; not balanced as written (CPDFORMERROR)
rxn47359 | unnamed reaction | H2O + DNA-Holder <=> Deoxynucleoside 3'-phosphate + 3-phosphooligo-deoxyribonucleotides | EC 3.1.22.2; MetaCyc 3.1.22.2-RXN; not balanced as written (CPDFORMERROR)
rxn17822 | endo X3 | DNA-Combined-With-Exogenous-DNA <=> Resolution-of-Recombinational-Junction | EC 3.1.22.4; MetaCyc 3.1.22.4-RXN; also called Hje endonuclease; Holliday junction endonuclease CCE1; Holliday junction resolvase; Holliday junction-cleaving endonuclease; not balanced as written (CPDFORMERROR)
rxn46517 | unnamed reaction | H2O + DNA-Combined-With-Exogenous-DNA <=> Resolution-of-Recombinational-Junction | EC 3.1.22.4; MetaCyc 3.1.22.4-RXN; not balanced as written (CPDFORMERROR)
rxn17823 | Escherichia coli endodeoxyribonuclease | H2O + Supercoiled-Plasma-DNAs <=> Linear-DNA-Duplexes | EC 3.1.22.5; MetaCyc 3.1.22.5-RXN; also called Escherichia coli endodeoxyribonuclease X; deoxyribonuclease X; not balanced as written (CPDFORMERROR)